Reaction catalysed:
- a 6-phospho-beta-D-galactoside + H2O = D-galactose 6-phosphate + an alcohol
Rhea reactions: a 6-phospho-beta-D-galactoside + H2O = D-galactose 6-phosphate + an alcohol (RHEA:24568); lactose 6-phosphate + H2O = D-galactose 6-phosphate + beta-D-glucose (RHEA:42404)
Pathways recorded on its proteins:
- Carbohydrate metabolism; lactose degradation; D-galactose 6-phosphate and beta-D-glucose from lactose 6-phosphate (49)

Swiss-Prot proteins (49 in 47 organisms):
- Clostridium acetobutylicum (strain ATCC 824 / DSM 792 / JCM 1419 / IAM 19013 / LMG 5710 / NBRC 13948 / NRRL B-527 / VKM B-1787 / 2291 / W): lacG (Q97EZ2)
- Lacticaseibacillus casei (Lactobacillus casei): lacG (P14696)
- Lacticaseibacillus casei (strain BL23) (Lactobacillus casei): lacG (B3W7I3)
- Lacticaseibacillus rhamnosus (Lactobacillus rhamnosus): lacG (Q29ZJ1)
- Lactobacillus acidophilus: lacG (P50977)
- Lactococcus lactis subsp. lactis (Streptococcus lactis): lacG (P11546)
- Leptotrichia buccalis (strain ATCC 14201 / DSM 1135 / JCM 12969 / NCTC 10249 / C-1013-b): lacG (C7N8L9)
- Staphylococcus aureus: lacG (P11175)
- Staphylococcus aureus (strain COL): lacG (Q5HE16)
- Staphylococcus aureus (strain JH1): lacG (A6U3R9)
- Staphylococcus aureus (strain JH9): lacG (A5IUX8)
- Staphylococcus aureus (strain MRSA252): lacG (Q6GEP0)
- Staphylococcus aureus (strain MSSA476): lacG (Q6G7C5)
- Staphylococcus aureus (strain MW2): lacG (P67769)
- Staphylococcus aureus (strain Mu3 / ATCC 700698): lacG (A7X569)
- Staphylococcus aureus (strain Mu50 / ATCC 700699): lacG (P67767)
- Staphylococcus aureus (strain N315): lacG (P67768)
- Staphylococcus aureus (strain NCTC 8325 / PS 47): lacG (Q2G2D5)
- Staphylococcus aureus (strain Newman): lacG (A6QJ33)
- Staphylococcus aureus (strain USA300 / TCH1516): lacG (A8YYF6)
- Staphylococcus aureus (strain USA300): lacG (Q2FEU3)
- Staphylococcus aureus (strain bovine RF122 / ET3-1): lacG (Q2YYJ9)
- Staphylococcus epidermidis (strain ATCC 12228 / FDA PCI 1200): lacG (Q8CNF8)
- Staphylococcus epidermidis (strain ATCC 35984 / DSM 28319 / BCRC 17069 / CCUG 31568 / BM 3577 / RP62A): lacG (Q5HM41)
- Staphylococcus haemolyticus (strain JCSC1435): lacG (Q4L868)
- Streptococcus agalactiae serotype III (strain NEM316): lacG (Q8E4S2)
- Streptococcus equi subsp. zooepidemicus (strain H70): lacG (C0MDS5)
- Streptococcus equi subsp. zooepidemicus (strain MGCS10565): lacG (B4U1G6)
- Streptococcus gordonii (strain Challis / ATCC 35105 / BCRC 15272 / CH1 / DL1 / V288): lacG (Q9EV38)
- Streptococcus mutans serotype c (strain ATCC 700610 / UA159): lacG (P50978)
- Streptococcus pneumoniae (strain ATCC 700669 / Spain 23F-1): lacG (B8ZQ59)
- Streptococcus pneumoniae (strain ATCC BAA-255 / R6): lacG1 (Q8DQZ1), lacG2 (Q8DPP6)
- Streptococcus pneumoniae (strain JJA): lacG (C1CEE7)
- Streptococcus pneumoniae serotype 4 (strain ATCC BAA-334 / TIGR4): lacG1 (Q97SA9), lacG2 (Q97QL9)
- Streptococcus pyogenes serotype M1: lacG (Q99Y18)
- Streptococcus pyogenes serotype M12 (strain MGAS2096): lacG (Q1J9V2)
- Streptococcus pyogenes serotype M12 (strain MGAS9429): lacG (Q1JK01)
- Streptococcus pyogenes serotype M18 (strain MGAS8232): lacG (Q8NZE1)
- Streptococcus pyogenes serotype M2 (strain MGAS10270): lacG (Q1JEZ3)
- Streptococcus pyogenes serotype M28 (strain MGAS6180): lacG (Q48RC8)
- Streptococcus pyogenes serotype M3 (strain ATCC BAA-595 / MGAS315): lacG (P0DB40)
- Streptococcus pyogenes serotype M3 (strain SSI-1): lacG (P0DB41)
- Streptococcus pyogenes serotype M4 (strain MGAS10750): lacG (Q1J4Q7)
- Streptococcus pyogenes serotype M5 (strain Manfredo): lacG (A2RGE8)
- Streptococcus pyogenes serotype M6 (strain ATCC BAA-946 / MGAS10394): lacG (Q5X9Y7)
- Streptococcus sanguinis (strain SK36): lacG (A3CPH0)
- Streptococcus uberis (strain ATCC BAA-854 / 0140J): lacG (B9DU98)

This is EC 3.2.1.85, 6-phospho-beta-galactosidase.
Other names: 6-Phospho-beta-D-galactosidase; beta-D-phosphogalactoside galactohydrolase
Class: Hydrolases (EC 3.-.-.-) > Glycosylases (EC 3.2.-.-) > Glycosidases, i.e. enzymes hydrolyzing O- and S-glycosyl compounds (EC 3.2.1.-)
